XylR-Xylose DNA-binding transcriptional activator (Xylose operon regulatory protein, xylR, UniProt P0ACI3)

Organism: Escherichia coli K-12
Cofactors: D-Xylose

Reactions it takes part in
xylR + D-Xylose => XylR-Xylose DNA-binding transcriptional activator

Regulation
XylR-Xylose DNA-binding transcriptional activator activates (+) Promoter

Function
Regulatory protein for the xylBAFGHR operon.